# PON2
Type: protein
Organism: Homo sapiens
Identifier: Q15165
Protein name: Serum paraoxonase/arylesterase 2

Curated causal relations that act on it:
1. SREBF2 (Sterol regulatory element-binding protein 2) increases the expression of PON2 by transcriptional regulation (indirect).
  Evidence (PMID 19497963; Homo sapiens): UPA upregulated PON2 expression in a sterol regulatory binding protein-2 (SREBP-2)-dependent manner, since blocking SREBP-2 maturation by 4-(2-aminoethyl)-benzenesulfonyl fluoride abolished uPA-stimulation of PON2, whereas inhibition of SREBP-2 catabolism by N-acetyl-leucyl-norleucinal had an opposite effect.